Pathway figure: Differential metaMIR analysis recovers miRNAs involved in cancer
Paper: Combinatorial ensemble miRNA target prediction of co-regulation networks with non-prediction data. Jason A. Davis, et al. Nucleic Acids Res. 2017 Sep 6;45(15):8745-8757. PMC5587804, F4
Possible Homo sapiens genes, matched automatically to the figure's text: FOXD3, NF1, TP53, PTEN, CHD5, FOXP1, NF2, NOG, BMP2, BMPR1A, SMAD1, BMP4, BMPR2, BMP7, TGFBR1, TGFB1, SMAD2, TGFBR2, SMAD4, MYC, TGFB2, SMAD3, TGFBR3, TGFB3

Caption: Differential metaMIR analysis recovers miRNAs involved in cancer. The TGFβ signalling pathway exerts both tumour-suppressive effects during early stages of tumorigenesis and increased activity at later stages of development and progression, for example in neuroblastoma. A potential therapeutic approach addressing this later-stage upregulation of activity based on miRNAs would see the targeting of pathway components, while avoiding the targeting of tumor suppressors. In this positive analysis, hsa-miR-302a-5p is returned as the top-scoring candidate, predicted to target multiple members of the pathway from ligands to effectors, while not targeting the tumor suppressors NF1 and TP53. In contrast, the negative search to downregulate the suppressors while not targeting TGFβ returned hsa-miR-130a-3p as the sole candidate to fit within the targeting constraints. Targeted or non-targeted genes are highlighted in yellow, with targeting interactions depicted by red lines, non-targeting by dotted blue lines.
